A compound

Properties:
* Formula: C21H22N2O4
* Exact mass: 366.1580
* Mol weight: 366.41

Classification:
* Phytochemical compounds > Alkaloids > Alkaloids derived from tryptophan and anthranilic acid > Indole alkaloids

This compound is Apodine.
KEGG compound C09034

Cross-references:
* CAS: 57932-86-2
* PubChem: 11226
* ChEBI: 2783
* KNApSAcK: C00001687
* J-GLOBAL: J11.211I
